nonylphenol
Gnathopogon caerulescens, Comparative Toxicogenomics Database, MeSH C025256

Effects on cell and tissue processes:
- nonylphenol results in decreased androgen receptor signaling pathway, in Sertoli Cells (PMID 23770217)
